Organism: Rhodococcus opacus (strain B4)

Sub-pathway: dimethylallyl diphosphate from (2E)-4-hydroxy-3-methylbutenyl diphosphate
Step 1 of 1: 4-hydroxy-3-methylbut-2-enyl diphosphate reductase, gene ispH (ROP_59320), UniProt C1AYI4, EC 1.17.7.4
  isopentenyl diphosphate + 2 oxidized [2Fe-2S]-[ferredoxin] + H2O = (2E)-4-hydroxy-3-methylbut-2-enyl diphosphate + 2 reduced [2Fe-2S]-[ferredoxin] + 2 H(+) [RHEA:24488]
  dimethylallyl diphosphate + 2 oxidized [2Fe-2S]-[ferredoxin] + H2O = (2E)-4-hydroxy-3-methylbut-2-enyl diphosphate + 2 reduced [2Fe-2S]-[ferredoxin] + 2 H(+) [RHEA:24825]
  Cofactors: [4Fe-4S] cluster
  Evidence for the pathway: by sequence model

Pathway: dimethylallyl diphosphate biosynthesis (isoprenoid biosynthesis) in Rhodococcus opacus (strain B4).
